Organism: Homo sapiens

Regulation collected from pathway and interaction resources:
- MYC (Myc proto-oncogene protein) inhibits [this gene product] [SPIKE; PMID 17093053]
- Signalling regulators without a cited paper, each activates [this gene product]: GAB2, GRB2, IL2, IL2RA, IL2RB, IL2RG, JAK1, JAK3, LCK, PIK3CA, PIK3R1, PTPN11, SHC1, SHC2, SHC3, SOS1 [Wang]
- AR (Androgen receptor) regulates transcription of [this gene product] [HTRIdb; PMID 20610535]
- CTNNB1 (Catenin beta-1) induces transcription of [this gene product] [TFactS; PMID 12782598]
- FOXP3 (Forkhead box protein P3) regulates transcription of [this gene product] [HTRIdb; PMID 20554955]
- GLI2 (Transcription activator GLI2) represses transcription of [this gene product] [JASPAR, TFactS, DoRothEA confidence A; PMID 14691458]
- SP1 (Transcription factor Sp1) induces transcription of [this gene product] [SIGNOR, TRRUST, DoRothEA confidence D; PMID 15342415]
- Binding partners, no direction known: RTN1 [HPRD, SPIKE; PMID 12873973, 16189514]

Intercellular roles and location: intracellular, receptor, transmembrane

Target: UGCG
Identifier: Q16739
Protein name: Ceramide glucosyltransferase